Plausible biosynthetic pathway of compounds 1–5 and related clavukoellians
Clavukoellians G–K, New Nardosinane and Aristolane Sesquiterpenoids with Angiogenesis Promoting Activity from the Marine Soft Coral Lemnalia sp. Qi Wang, et al. Mar Drugs. 2020 Mar;18(3):171. PMC7143192, SF1
